A drug

## Properties
  Formula: C15H17N5S. C4H4O4
  Exact mass: 415.1314
  Mol weight: 415.4661

## Efficacy
  Antipsychotic

The drug described above: Pentiapine maleate (USAN)
KEGG drug D02677

## Comment
  Inhibition of dopamine release

## Cross-references
  CAS: 81382-52-7
  PubChem: 17396846
  LigandBox: D02677
  NIKKAJI: J252.853C
